Reaction: UDP + H(+) + an anthocyanidin 3-O-sophoroside = UDP-alpha-D-glucose + an anthocyanidin-3-O-beta-D-glucoside
Mass and charge balanced.
Compounds:
- UDP (MNXM1102128; chebi:58223), C9H11N2O12P2, charge -3, SMILES O=C1C=CN([C@@H]2O[C@H](COP(=O)([O-])OP(=O)([O-])[O-])[C@@H](O)[C@H]2O)C(=O)N1
- H(+) (MNXM1; mnx:PROTON), H, charge 1, SMILES [H+]
- an anthocyanidin 3-O-sophoroside (MNXM741727; metacycM:Anthocyanidin-3-O-sophorosides), C27H22O12*9, charge 1, SMILES [*]C1=C([*])C([*])=C(C2=[O+]C3=C([*])C([*])=C([*])C([*])=C3C=C2O[C@@H]2O[C@H](CO)[C@@H](O)[C@H](O)[C@H]2O[C@@H]2O[C@H](CO)[C@@H](O)[C@H](O)[C@H]2O)C([*])=C1[*]
- UDP-alpha-D-glucose (MNXM1364019; chebi:58885), C15H22N2O17P2, charge -2, SMILES O=C1C=CN([C@@H]2O[C@H](COP(=O)([O-])OP(=O)([O-])O[C@H]3O[C@H](CO)[C@@H](O)[C@H](O)[C@H]3O)[C@@H](O)[C@H]2O)C(=O)N1
- an anthocyanidin-3-O-beta-D-glucoside (MNXM738236; metacycM:Anthocyanidin-3-O-beta-D-glucosides), C21H12O7*9, charge 1, SMILES [*]C1=C([*])C([*])=C(C2=[O+]C3=C([*])C([*])=C([*])C([*])=C3C=C2O[C@@H]2O[C@H](CO)[C@@H](O)[C@H](O)[C@H]2O)C([*])=C1[*]

The same reaction in each source database:
- MetaCyc: UDP-alpha-D-glucose + an anthocyanidin-3-O-beta-D-glucoside => UDP + an anthocyanidin 3-O-sophoroside + H+

Names: anthocyanidin 3-O-glucoside 2''-O-glucosyltransferase
EC numbers: 2.4.1.297 (anthocyanidin 3-O-glucoside 2''-O-glucosyltransferase)
Source identifiers: MetaCyc RXN-13965
MetaNetX MNXR152557
